Dasatinib Predicted Metabolism Pathway new (PW176016)

Organism: Homo sapiens
Category: Metabolic

Description
Metabolites of Dasatinib are predicted with biotransformer.

Proteins
Cytochrome P450 3A4 (CYP3A4, P08684)

Compounds and other labels in the diagram
Dasatinib; Liver

References
PMID 35536252